MNXR191550: reaction in the MetaNetX namespace

Reaction: Oxidized-flavodoxins (MNXM1105930) + L-hydroxyarginine (MNXM1371097) + H2O (WATER) = Reduced-flavodoxins (MNXM1107626) + O2 (MNXM735438) + L-arginine (MNXM739527)
Not balanced or not checked.

The same reaction in each source database:
- ModelSEED rxn46336: 2 O2 + 2 L-Arginine + 4 H+ + 2 Reduced-flavodoxins = 2 H2O + 2 L-hydroxyarginine + 2 Oxidized-flavodoxins
